Man2a2 (MGI:MGI:2150656)
Organism: Mus musculus
Type: Gene Ontology causal activity model

Annotated activities:
- Man2a2 has hydrolase activity, hydrolyzing N-glycosyl compounds [PMID 16754854]
- Man2a2 has mannosidase activity [PMID 16754854]